Curated chemical-gene interactions, Comparative Toxicogenomics Database
Organism: Rattus norvegicus

The compound results in increased expression of protein:
- Prl (PMID 23721787)

Interactions in context:
- 3-(2-hydroxy-4-(1,1-dimethylheptyl)phenyl)-4-(3-hydroxypropyl)cyclohexanol promotes the reaction [the compound results in increased expression of PRL protein] (PMID 23721787)

Compound: dimethoxy-4-indophenyl-2-aminopropane (MeSH C113896)
